Cd209d
Organism: Mus musculus
Protein name: CD209 antigen-like protein D

Ligands in cell-cell communication lists:
- Ceacam1 (Cell adhesion molecule CEACAM1): listed by CellChatDB v2; CEACAM signalling; cell-cell contact; PMID 16282604, 16246332
- Ceacam2 (Cell adhesion molecule CEACAM2): listed by CellChatDB v2; CEACAM signalling; cell-cell contact; PMID 16282604, 16246332